4-Nitroquinoline-1-oxide
Mus musculus, Comparative Toxicogenomics Database, MeSH D015112

4-Nitroquinoline-1-oxide results in increased expression of mRNA:
- Abl1, Bcl2a1b, Bub1, Ccl2, Ccl3, Ccl4, Ccl5, Ccl7, Ccne2, Cdc25c, Cdc7, Csf2, Cxcl1, Cxcl10, Cxcl11, Cxcl2, Cxcl9, Cxcr3, E2f3, Ifnb1, Ifng, Il10, Il12a, Il12b, Il19, Il1b, Il23a, Il24, Il6, Mapk6, Mmp10, Mmp12, Mmp3, Mmp9, Osm, Osmr, Ppbp, Ptgs2, Tnfaip3, Traf1, Wee1 (PMID 22561872)
- Ccnd1, Cttn, Cxcl5, Epcam, Pthlh (PMID 27148699)
- Bscl2, Srxn1 (PMID 22003191)

4-Nitroquinoline-1-oxide results in decreased expression of mRNA:
- Abl1, Acsl1, Acsl6, Ccl5, Ccna2, Ccnb1, Ccne2, Cdc25c, Cdkn1b, Cpt1b, Cxcl10, Ifng, Il12b, Il23a, Mmp12, Mmp13, Ppbp, Rrm2, Tnfsf11, Xcl1 (PMID 22561872)

4-Nitroquinoline-1-oxide results in increased expression of protein:
- Cttn (PMID 27148699)
- Mki67 (PMID 37406968)
- Ptgs2 (PMID 22561872)

4-Nitroquinoline-1-oxide results in increased mutagenesis of gene:
- Piga (PMID 29362862)

4-Nitroquinoline-1-oxide affects the localization of protein:
- Rela (PMID 22561872)

Interactions in context:
- [Ethanol co-treated with 4-Nitroquinoline-1-oxide] results in increased phosphorylation of AKT1 protein (PMID 37406968)
- [4-Nitroquinoline-1-oxide co-treated with Arecoline] results in increased expression of CRYAB protein (PMID 19840781)
- [4-Nitroquinoline-1-oxide co-treated with Arecoline] results in increased expression of HSPB1 protein (PMID 19840781)
- [Ethanol co-treated with 4-Nitroquinoline-1-oxide] results in increased expression of IL1B mRNA (PMID 37406968)
- [Ethanol co-treated with 4-Nitroquinoline-1-oxide] results in increased expression of IL6 mRNA (PMID 37406968)
- [Ethanol co-treated with 4-Nitroquinoline-1-oxide] results in increased expression of JUN mRNA (PMID 37406968)
- 4-Nitroquinoline-1-oxide results in increased expression of and results in increased phosphorylation of MAPK6 protein (PMID 22561872)
- Ethanol promotes the reaction [4-Nitroquinoline-1-oxide results in increased expression of MKI67 protein] (PMID 37406968)
- [Ethanol co-treated with 4-Nitroquinoline-1-oxide] results in increased phosphorylation of PIK3R1 protein (PMID 37406968)
- PTGS2 gene mutant form results in decreased susceptibility to 4-Nitroquinoline-1-oxide (PMID 20857495)
- Zinc deficiency inhibits the reaction [PTGS2 gene mutant form results in decreased susceptibility to 4-Nitroquinoline-1-oxide] (PMID 20857495)
- TRP53 protein affects the susceptibility to 4-Nitroquinoline-1-oxide (PMID 16543248)

Effects on cell and tissue processes:
- 4-Nitroquinoline-1-oxide results in increased cellular response to DNA damage stimulus, in Lymphocytes, Cell Line, Tumor (PMID 30328498)
- 4-Nitroquinoline-1-oxide affects chromosome organization, in Lymphocytes, Cell Line, Tumor (PMID 30328498)
- 4-Nitroquinoline-1-oxide results in increased positive regulation of apoptotic process, in Esophagus (PMID 37406968)
- Ethanol inhibits the reaction [4-Nitroquinoline-1-oxide results in increased positive regulation of apoptotic process], in Esophagus (PMID 37406968)
